PLAAT4 (retinoic acid receptor responder (tazarotene induced) 3)
Signalling relations curated in SPIKE. Organism: Homo sapiens.

Upstream: RARA regulates (effect not stated) PLAAT4 by transcription regulation [Jiang 2005, PMID 15850806]